ATP5PO
Type: protein
Organism: Homo sapiens
Identifier: P48047
Protein name: ATP synthase peripheral stalk subunit OSCP, mitochondrial

Curated causal relations that act on it:
MTFP1 (Mitochondrial fission process protein 1) stabilizes ATP5PO by binding.
  Evidence (PMID 41663153; Homo sapiens, PANC-1 cell): We revealed MTFP1, a protein that plays an important role in cell viability and mitochondrial dynamics, as a driver of PDAC liver colonisation. Mechanistically, MTFP1 is recognised as a novel ATP synthase modulator through its interaction with numerous ATP synthase subunits, thereby enhancing oxidative phosphorylation (OXPHOS). Strikingly, MTFP1 OE had no significant impact on the stability of ATP5A1, ATP5B and ATP5O in total lysates (online supplemental figure S4J,K); however, it dramatically slowed the degradation of these subunits in the mitochondria (figure 4H–J, online supplemental figure S4L), suggesting that MTFP1 acted as an ATP synthase modulator.

PPIF (Peptidyl-prolyl cis-trans isomerase F, mitochondrial) up-regulates the activity of ATP5PO by binding.
  Evidence (PMID 32814770; Homo sapiens, HEK-293 cell): We here hypothesized that CypD phosphorylation on its residue S191 induces its translocation and binding to the OSCP to favor mPTP opening.